Organism: Homo sapiens
Source: CollecTRI2
Regulator class: DNA-binding transcription factor
Content: signed links from curated resources and from text mining of abstracts (ExTRI2); counts in brackets are statements of an increase or a decrease

Activated targets (46):
- ESAM (endothelial cell adhesion molecule): ExTRI2 (4 up, 0 down); PMID 32891959
- CDH1 (cadherin 1): ExTRI2 (2 up, 0 down); PMID 31632077, 32544287
- NAMPT (nicotinamide phosphoribosyltransferase): ExTRI2; PMID 32142369
- COL2A1 (collagen type II alpha 1 chain): GEREDB; PMID 15480054
- CDH5 (cadherin 5): ExTRI2 (3 up, 0 down); PMID 32891959
- CYP4F3 (cytochrome P450 family 4 subfamily F member 3): ExTRI2; PMID 22068426
- SCGB1A1 (secretoglobin family 1A member 1): ExTRI2, GEREDB; PMID 17427959
- NOTCH1 (notch receptor 1): ExTRI2 (3 up, 0 down); PMID 29458175, 33952808, 33794346
- GJA1 (gap junction protein alpha 1): ExTRI2; PMID 22412348
- RB1CC1 (RB1 inducible coiled-coil 1): ExTRI2; PMID 23884956
- ZNF202 (zinc finger protein 202): ExTRI2, GEREDB (3 up, 0 down); PMID 18523156
- DLL4 (delta like canonical Notch ligand 4): ExTRI2; PMID 32078435
- CDX2 (caudal type homeobox 2): ExTRI2; PMID 33596423
- ECE1 (endothelin converting enzyme 1): ExTRI2 (2 up, 0 down); PMID 25179465
- ACAN (aggrecan): GEREDB; PMID 15480054
- KL (klotho): ExTRI2 (2 up, 0 down); PMID 32544287
- FOXJ1 (forkhead box J1): ExTRI2; PMID 16574095
- POU5F1 (POU class 5 homeobox 1): ExTRI2, GEREDB (2 up, 1 down); PMID 17515932, 35411086, 20123909, 31583686
- NES (nestin): ExTRI2; PMID 32921258
- TP53 (tumor protein p53): ExTRI2; PMID 27065754
- PDGFB (platelet derived growth factor subunit B): ExTRI2; PMID 35831318
- RASIP1 (Ras interacting protein 1): ExTRI2 (4 up, 0 down); PMID 37553580
- HNF1B (HNF1 homeobox B): ExTRI2; PMID 25144761, 30985740
- DAZL (deleted in azoospermia like): ExTRI2; PMID 37709822
- MBP (myelin basic protein): ExTRI2; PMID 16988043
- CCNE1 (cyclin E1): ExTRI2; PMID 31073164
- RO60 (Ro60, Y RNA binding protein): ExTRI2; PMID 35909659
- CASP3 (caspase 3): ExTRI2; PMID 19479035
- AXL (AXL receptor tyrosine kinase): ExTRI2; PMID 36446891
- LAMA1 (laminin subunit alpha 1): ExTRI2, GEREDB, NTNU Curated (2 up, 0 down); PMID 19052383, 15220343, 19328208
- IHH (Indian hedgehog signaling molecule): ExTRI2; PMID 30356064
- KDR (kinase insert domain receptor): ExTRI2 (2 up, 0 down); PMID 23241958, 34586831, 27528602
- GATA4 (GATA binding protein 4): ExTRI2 (2 up, 0 down); PMID 33794346, 33128002
- SOX9 (SRY-box transcription factor 9): ExTRI2 (2 up, 0 down); PMID 33690235
- PDX1 (pancreatic and duodenal homeobox 1): ExTRI2; PMID 21395400
- MPL (MPL proto-oncogene, thrombopoietin receptor): ExTRI2 (2 up, 0 down); PMID 28235674
- HNF4A (hepatocyte nuclear factor 4 alpha): ExTRI2, TRRUST (2 up, 1 down); PMID 22068426, 17875931, 30985740
- CER1 (cerberus 1, DAN family BMP antagonist): ExTRI2; PMID 24585688
- SHH (sonic hedgehog signaling molecule): ExTRI2; PMID 28432216
- LPAR4 (lysophosphatidic acid receptor 4): ExTRI2; PMID 37394586
- SALL4 (spalt like transcription factor 4): ExTRI2; PMID 33128002
- MESP1 (mesoderm posterior bHLH transcription factor 1): ExTRI2 (2 up, 0 down); PMID 24585688, 17360443
- PROM1 (prominin 1): ExTRI2; PMID 21457403
- RIPK3 (receptor interacting serine/threonine kinase 3): ExTRI2; PMID 31148336
- HHEX (hematopoietically expressed homeobox): ExTRI2 (3 up, 0 down); PMID 17360443, 24585688, 29298619
- MESP2 (mesoderm posterior bHLH transcription factor 2): ExTRI2; PMID 17360443

Repressed targets (62):
- ABCC3 (ATP binding cassette subfamily C member 3): ExTRI2 (0 up, 3 down); PMID 31863486
- ACTA1 (actin alpha 1, skeletal muscle): ExTRI2; PMID 37856473
- AFP (alpha fetoprotein): ExTRI2; PMID 22123608
- AREG (amphiregulin): ExTRI2; PMID 33690235
- AXIN2 (axin 2): ExTRI2, NTNU Curated (0 up, 2 down); PMID 21957254
- BCL2 (BCL2 apoptosis regulator): ExTRI2, NTNU Curated (1 up, 1 down); PMID 23884956
- BCL2L1 (BCL2 like 1): ExTRI2; PMID 21514720
- BRCA1 (BRCA1 DNA repair associated): ExTRI2; PMID 30777052
- BRCA2 (BRCA2 DNA repair associated): ExTRI2; PMID 30777052
- CCL5 (C-C motif chemokine ligand 5): ExTRI2; PMID 33009518
- CCNA2 (cyclin A2): ExTRI2; PMID 33144185
- CCNB1 (cyclin B1): ExTRI2; PMID 33144185
- CCND1 (cyclin D1): ExTRI2, NTNU Curated (2 up, 8 down); PMID 19479035, 21957254, 34586831, 34079284, 21514720, 33144185
- CDK1 (cyclin dependent kinase 1): ExTRI2; PMID 33144185
- CDKN1A (cyclin dependent kinase inhibitor 1A): ExTRI2, NTNU Curated (0 up, 3 down); PMID 19479035, 30777052
- CDKN1B (cyclin dependent kinase inhibitor 1B): ExTRI2; PMID 21514720
- CDKN1C (cyclin dependent kinase inhibitor 1C): NTNU Curated; PMID 19479035
- CDKN2B (cyclin dependent kinase inhibitor 2B): ExTRI2, NTNU Curated (0 up, 2 down); PMID 19479035
- CORO1A (coronin 1A): ExTRI2; PMID 19479035
- CSNK1A1 (casein kinase 1 alpha 1): ExTRI2, TRRUST, NTNU Curated (0 up, 3 down); PMID 24407731
- CTNNB1 (catenin beta 1): ExTRI2, GEREDB, NTNU Curated (2 up, 18 down); PMID 19301122, 21957254, 29970906, 23474492, 34006305, 31632077, 20960469, 33083751 and 6 more
- CXCL12 (C-X-C motif chemokine ligand 12): ExTRI2 (1 up, 2 down); PMID 34302955, 22123608
- DCTN6 (dynactin subunit 6): ExTRI2; PMID 21514720
- E2F1 (E2F transcription factor 1): ExTRI2; PMID 37737027
- EPAS1 (endothelial PAS domain protein 1): ExTRI2 (0 up, 2 down); PMID 36913491
- FN1 (fibronectin 1): ExTRI2, TRRUST, NTNU Curated (0 up, 4 down); PMID 24407731
- FOXF1 (forkhead box F1): ExTRI2; PMID 22123608
- GATA2 (GATA binding protein 2): ExTRI2 (1 up, 1 down); PMID 26204127, 25093513
- GLI2 (GLI family zinc finger 2): ExTRI2; PMID 23884956
- HGF (hepatocyte growth factor): ExTRI2; PMID 36205124
- HIF1A (hypoxia inducible factor 1 subunit alpha): ExTRI2; PMID 35614065
- KIF14 (kinesin family member 14): ExTRI2 (0 up, 2 down); PMID 25106407
- LEF1 (lymphoid enhancer binding factor 1): ExTRI2, NTNU Curated (0 up, 2 down); PMID 20802155
- MACC1 (MET transcriptional regulator MACC1): ExTRI2, TRRUST, NTNU Curated (0 up, 3 down); PMID 24407731
- MALAT1 (metastasis associated lung adenocarcinoma transcript 1): ExTRI2, NTNU Curated (0 up, 3 down); PMID 24407731, 35614065
- MAML3 (mastermind like transcriptional coactivator 3): ExTRI2; PMID 27738313
- MEOX1 (mesenchyme homeobox 1): ExTRI2; PMID 22123608
- MIR302B (microRNA 302b): ExTRI2; PMID 33739578
- MYC (MYC proto-oncogene, bHLH transcription factor): ExTRI2 (0 up, 2 down); PMID 34079284, 33144185
- MYCN (MYCN proto-oncogene, bHLH transcription factor): ExTRI2; PMID 37423592
- NANOG (Nanog homeobox): ExTRI2 (1 up, 1 down); PMID 35411086, 36333732, 20123909
- NBN (nibrin): ExTRI2, NTNU Curated (0 up, 2 down); PMID 24407731
- NEUROD6 (neuronal differentiation 6): ExTRI2; PMID 22123608
- NFAT5 (nuclear factor of activated T cells 5): ExTRI2, TRRUST, NTNU Curated (0 up, 4 down); PMID 24407731, 30777052
- NFE2L2 (NFE2 like bZIP transcription factor 2): ExTRI2 (0 up, 3 down); PMID 36310172
- NR4A3 (nuclear receptor subfamily 4 group A member 3): ExTRI2; PMID 36919784
- OLIG2 (oligodendrocyte transcription factor 2): ExTRI2 (1 up, 1 down); PMID 23884956
- PAX6 (paired box 6): ExTRI2; PMID 22123608
- PCSK9 (proprotein convertase subtilisin/kexin type 9): ExTRI2; PMID 36919784
- PRDM1 (PR/SET domain 1): ExTRI2 (1 up, 1 down); PMID 28985527, 35411086, 31583686, 27132888
- RAD51 (RAD51 recombinase): ExTRI2; PMID 30777052
- REV3L (REV3 like, DNA directed polymerase zeta catalytic subunit): ExTRI2; PMID 30777052
- RUNX1 (RUNX family transcription factor 1): ExTRI2; PMID 26204127
- SERBP1 (SERPINE1 mRNA binding protein 1): ExTRI2, TRRUST, NTNU Curated (0 up, 3 down); PMID 24407731
- SERPINE1 (serpin family E member 1): ExTRI2; PMID 35380877
- SFTPC (surfactant protein C): ExTRI2; PMID 16574095
- SIRT1 (sirtuin 1): ExTRI2; PMID 30777052
- SOX2 (SRY-box transcription factor 2): ExTRI2 (1 up, 1 down); PMID 25868860, 20123909
- SOX7 (SRY-box transcription factor 7): ExTRI2 (1 up, 2 down); PMID 29444818, 22123608, 17940068
- TCF4 (transcription factor 4): ExTRI2; PMID 23884956
- TCF7L2 (transcription factor 7 like 2): ExTRI2; PMID 23884956
- VIM (vimentin): ExTRI2; PMID 31632077, 32544287

Targets with no sign in the literature, given a positive sign by the database's default rules (22):
- CD160 (CD160 molecule): ExTRI2; PMID 19626042
- CDC20 (cell division cycle 20): ExTRI2; PMID 34586831
- CXCR4 (C-X-C motif chemokine receptor 4): ExTRI2, NTNU Curated; PMID 20043076, 34302955
- FGF18 (fibroblast growth factor 18): ExTRI2; PMID 37643784
- FOXA1 (forkhead box A1): ExTRI2; PMID 15163629
- FOXA2 (forkhead box A2): ExTRI2; PMID 15163629, 25144761, 22123608
- GREB1 (growth regulating estrogen receptor binding 1): ExTRI2; PMID 33230480
- HEY1 (hes related family bHLH transcription factor with YRPW motif 1): ExTRI2; PMID 26463399
- IER3 (immediate early response 3): NTNU Curated; PMID 11844788
- MAPK6 (mitogen-activated protein kinase 6): ExTRI2; PMID 34586831
- NEUROG3 (neurogenin 3): ExTRI2; PMID 22123608
- NKX2-2 (NK2 homeobox 2): ExTRI2; PMID 22123608
- NKX6-1 (NK6 homeobox 1): ExTRI2; PMID 22123608
- PNMT (phenylethanolamine N-methyltransferase): ExTRI2; PMID 20204374
- PRAME (PRAME nuclear receptor transcriptional regulator): ExTRI2; PMID 27441500
- PRDM14 (PR/SET domain 14): ExTRI2; PMID 31583686
- PRKDC (protein kinase, DNA-activated, catalytic subunit): ExTRI2; PMID 30777052
- RUNX2 (RUNX family transcription factor 2): ExTRI2; PMID 31171801
- SFRP1 (secreted frizzled related protein 1): ExTRI2; PMID 23474492
- SRC (SRC proto-oncogene, non-receptor tyrosine kinase): ExTRI2; PMID 34586831
- TFAP2C (transcription factor AP-2 gamma): ExTRI2; PMID 31583686
- TUBB3 (tubulin beta 3 class III): GEREDB; PMID 18512762

Regulator: SOX17 (SRY-box transcription factor 17)
